EC 1.3.1.100: chanoclavine-I aldehyde reductase

Reaction catalysed:
- dihydrochanoclavine-I aldehyde + NADP(+) = chanoclavine-I aldehyde + NADPH + H(+)
Comments:
- The enzyme participates in the biosynthesis of fumigaclavine C, an ergot alkaloid produced by some fungi of the Trichocomaceae family.
- The enzyme catalyzes the reduction of chanoclavine-I aldehyde to dihydrochanoclavine-I aldehyde.
- This hydrolyzes spontaneously to form 6,8-dimethyl-6,7-didehydroergoline, which is converted to festuclavine by EC 1.5.1.44.
Class: Oxidoreductases (EC 1.-.-.-) > Acting on the CH-CH group of donors (EC 1.3.-.-) > With NAD(+) or NADP(+) as acceptor (EC 1.3.1.-)
Rhea reactions: dihydrochanoclavine-I aldehyde + NADP(+) = chanoclavine-I aldehyde + NADPH + H(+) (RHEA:35947)
Cofactors recorded on its proteins: FMN (3)
Pathways recorded on its proteins:
- Alkaloid biosynthesis; ergot alkaloid biosynthesis (3)

Swiss-Prot proteins (3 in 2 organisms):
- Aspergillus fumigatus (strain ATCC MYA-4609 / CBS 101355 / FGSC A1100 / Af293) (Neosartorya fumigata): easA (Q4WZ70)
- Penicillium roqueforti (strain FM164): fgaOx3 (W6Q9S9), ifgGI (W6Q2D7)
